MOB1A-STK3-STK38 complex
Homo sapiens, CORUM

MOB1A, STK3 and STK38 form a tripartite complex, and the okadaic acid treatment enhances this formation. STK3 phosphorylates STK38 and this phosphorylation is enhanced by MOB1.

Synonyms: MOB1-MST2-NDR1 complex
Functions: kinase activity
Cell line: HEK293FT cells
Purification: anti tag coimmunoprecipitation
Reference: PMID 18362890

Subunits (3):
- MOB1A (MOB kinase activator 1A): MOB kinase activator 1A
- STK3 (serine/threonine kinase 3): Serine/threonine-protein kinase 3
- STK38 (serine/threonine kinase 38): Serine/threonine-protein kinase 38
